Organism: Aeromonas hydrophila subsp. hydrophila (strain ATCC 7966 / DSM 30187 / BCRC 13018 / CCUG 14551 / JCM 1027 / KCTC 2358 / NCIMB 9240 / NCTC 8049)

Member: Anaerobic nitric oxide reductase transcription regulator NorR, gene norR (AHA_0118), UniProt A0KEJ0
  Function: Required for the expression of anaerobic nitric oxide (NO) reductase, acts as a transcriptional activator for at least the norVW operon. Activation also requires sigma-54.
  Evidence for the pathway: by sequence model
Member: Anaerobic nitric oxide reductase flavorubredoxin, gene norV (AHA_0119), UniProt A0KEJ1
  Cofactors: Fe cation, FMN
  Location: Cytoplasm
  Function: Anaerobic nitric oxide reductase; uses NADH to detoxify nitric oxide (NO), protecting several 4Fe-4S NO-sensitive enzymes. Has at least 2 reductase partners, only one of which (NorW, flavorubredoxin reductase) has been identified. NO probably binds to the di-iron center; electrons enter from the NorW at rubredoxin and are transferred sequentially to the FMN center and the di-iron center. Also able to function as an aerobic oxygen reductase.
  Evidence for the pathway: by sequence model
Member: Nitric oxide reductase FlRd-NAD(+) reductase, gene norW (AHA_0120), UniProt A0KEJ2, EC 1.18.1.-
  2 reduced [nitric oxide reductase rubredoxin domain] + NAD(+) + H(+) = 2 oxidized [nitric oxide reductase rubredoxin domain] + NADH [RHEA:42960]
  Cofactors: FAD
  Location: Cytoplasm
  Evidence for the pathway: by sequence model

Pathway: nitric oxide reduction (nitrogen metabolism) in Aeromonas hydrophila subsp. hydrophila (strain ATCC 7966 / DSM 30187 / BCRC 13018 / CCUG 14551 / JCM 1027 / KCTC 2358 / NCIMB 9240 / NCTC 8049).
